Pathway figure: LC–MS Based Metabolomics Study of the Effects of EGCG on A549 Cells
Paper: LC–MS Based Metabolomics Study of the Effects of EGCG on A549 Cells. Tingyu Pan, et al. Front Pharmacol. 2021;12:732716. PMC8505700, F7

Caption: Schematic diagram of the modulated metabolites and potential disturbed metabolic pathways. Up-regulated metabolites detected are shown in the orange background; down-regulated metabolites detected are shown in the blue background; blank background means no statistically significant change or undetected. Abbreviations: PEP, phosphoenolpyruvate; GA3P, glyceraldehyde 3-phosphate; G6P, glucose-6-phosphate; α-KG, alpha-Ketoglutaric acid; R5P, Ribose-5-phosphate; CTP, cytidine triphosphate; PC, phosphatidylcholine; PE, phosphatidylethanolamine; HBP, hexosamine biosynthetic pathway; PPP, pentose phosphate pathway; TCA, tricarboxylic acid.
